Drug: Cephaloridine (USAN)
KEGG drug D01075
Also called: Cefaloridine (JAN/INN); Kefloridin (TN)

## Properties
- Formula: C19H17N3O4S2
- Exact mass: 415.0660
- Mol weight: 415.49

## Efficacy
- Antibacterial, Cell wall biosynthesis inhibitor

## Targets
- penicillin binding protein

## Pathways of the targets
- Peptidoglycan biosynthesis (ko00550)

## Class
- Antibacterial
- DG01710  beta-Lactam antibiotic
- DG01714  Cephalosporin skeleton group
- DG01488  Cephem
- DG01774  First-generation cephalosporin

## Classification
- Anatomical Therapeutic Chemical (ATC) classification > J ANTIINFECTIVES FOR SYSTEMIC USE > J01 ANTIBACTERIALS FOR SYSTEMIC USE > J01D OTHER BETA-LACTAM ANTIBACTERIALS > J01DB First-generation cephalosporins > J01DB02 Cefaloridine
- Drug groups > Antibacterial > DG01710  beta-Lactam antibiotic > DG01714  Cephalosporin skeleton group > DG01488  Cephem
- Drug groups > Antibacterial > DG01774  First-generation cephalosporin
- Antimicrobials > Antibacterials > Cell wall biosynthesis inhibitor, beta-lactam > First-generation cephalosporin
- Antimicrobials abbreviations > Antibacterials > Cell wall biosynthesis inhibitor, beta-lactam > First-generation cephalosporin

## Comment
- Same as: C11754
- ATC code: J01DB02

## Cross-references
- CAS: 50-59-9
- PubChem: 7848138
- ChEBI: 3537
- LigandBox: D01075
- J-GLOBAL: J1.361G
